CEBPB: innate immunity interactions
Curated in InnateDB. Organism: Homo sapiens.

- ABCC6 interacts with CEBPB (physical association; ABCC6 dna). chromatin immunoprecipitation assay, hepatocyte, hepatoma cell line, PMID 22763786
- ALB interacts with CEBPB (physical association; ALB dna). chromatin immunoprecipitation assay, hepatocyte, liver, PMID 18555208
- ASNS interacts with CEBPB (physical association; ASNS dna). chromatin immunoprecipitation assay, hepatocyte, hepatoma cell line, PMID 18840095
- BCL2 interacts with CEBPB (physical association; BCL2 dna). unspecified method, PMID 12970736; chromatin immunoprecipitation assays, lymphocyte, myeloma cell line, PMID 19717648; chromatin immunoprecipitation assay, B cell, Burkitt lymphoma cell line, PMID 19487031
- BCL2A1 interacts with CEBPB (physical association; BCL2A1 dna). unspecified method, PMID 12665576; chromatin immunoprecipitation assays, T cell, T-lymphocyte cell line, PMID 12665576
- CCR5 interacts with CEBPB (physical association; CCR5 dna). unspecified method, PMID 11466389; chromatin immunoprecipitation assays, lymphocyte, myeloma cell line, PMID 19717648
- CD44 interacts with CEBPB (physical association; CD44 dna). electrophoretic mobility supershift assay, melanocyte, PMID 20357818
- CEBPB interacts with CCL3 (transcriptional regulation). chromatin immunoprecipitation assay, neutrophil, PMID 24038085
- CEBPB interacts with CCL4 (transcriptional regulation). chromatin immunoprecipitation assay, neutrophil, PMID 24038085
- CEBPB interacts with CCL5 (physical association). electrophoretic mobility supershift assay, epithelial cell of lung, lung adenocarcinoma cell line, PMID 12388374
- CEBPB interacts with CR2 (physical association; CR2 dna). chromatin immunoprecipitation assay, B cell, Burkitt lymphoma cell line, PMID 19487031
- CEBPB interacts with CRP (physical association). electrophoretic mobility supershift assay, epithelial cell, liver cancer cell, PMID 11160296; unspecified method, PMID 7680115; electrophoretic mobility supershift assay, epithelial cell, hepatoma cell, PMID 17513780
- CEBPB interacts with CRP (physical association; CRP dna). electrophoretic mobility supershift assay, epithelial cell, liver cancer cell, PMID 11160296; unspecified method, PMID 7680115; electrophoretic mobility supershift assay, epithelial cell, hepatoma cell, PMID 17513780
- CEBPB interacts with CSH2 (physical association; CSH2 dna). chromatin immunoprecipitation assay, placenta, PMID 21737519
- CEBPB interacts with Ccl3 (physical association; Ccl3 dna). electrophoretic mobility supershift assay, myeloblast, myelocytic leukemia cell line, PMID 9885903
- CEBPB interacts with DDIT3 (physical association). affinity chromatography technology, PMID 20562859; anti tag coimmunoprecipitation, epithelial cell, embryonic kidney cell line, PMID 15775988; pull down, epithelial cell, melanoma cell line, PMID 12706815; affinity chromatography technology, PMID 12706815; affinity chromatography technology, PMID 8662954
- CEBPB interacts with FMO3 (physical association; FMO3 dna). chromatin immunoprecipitation assay, hepatocyte, liver, PMID 18555208
- CEBPB interacts with HDAC4 (physical association). coimmunoprecipitation, epithelial cell, carcinoma cell line, PMID 18820298
- CEBPB interacts with HMGA1 (physical association). affinity chromatography technology, PMID 12665574; anti bait coimmunoprecipitation, PMID 12665574; anti bait coimmunoprecipitation, hepatocyte, hepatoma cell line, PMID 22745191
- CEBPB interacts with LCN2 (physical association; LCN2 dna). electrophoretic mobility supershift assay, epithelial cell of lung, lung adenocarcinoma cell line, PMID 20220144
- CEBPB interacts with MIRLET7I (physical association; MIRLET7I dna). chromatin immunoprecipitation assays, small cell lung cancer cell line, PMID 19903813
- CEBPB interacts with PRDM1 (physical association; PRDM1 dna). chromatin immunoprecipitation assays, lymphocyte, myeloma cell line, PMID 19717648
- CEBPB interacts with PTGS2 (physical association; PTGS2 dna). unspecified method, PMID 7559624; chromatin immunoprecipitation assay, epithelial cell, carcinoma cell line, PMID 18820298
- CEBPB interacts with RB1 (physical association; RB1 dna). coimmunoprecipitation, myeloblast, promyelocytic leukemia cell line, PMID 18628207; affinity chromatography technology, PMID 8552662; affinity chromatography technology, PMID 18628207
- CEBPB interacts with TRAF3IP2 (physical association; TRAF3IP2 dna). electrophoretic mobility supershift assay, epithelial cell of lung, lung adenocarcinoma cell line, PMID 12759449; unspecified method, PMID 12759449
- CEBPB physically associates with CEBPB (physical association). affinity chromatography technology, PMID 12618752; anti tag coimmunoprecipitation, epithelial cell, embryonic kidney cell line, PMID 12618752; affinity chromatography technology, PMID 20110283
- CEBPB physically interacts with CRP (physical interaction; CRP dna). electrophoretic mobility supershift assay, PMID 17335903
- CSF1R interacts with CEBPB (physical association; CSF1R dna). chromatin immunoprecipitation assay, monocyte, histiocytic lymphoma cell, PMID 21659508
- CSF2RB interacts with CEBPB (transcriptional regulation; CSF2RB dna). electrophoretic mobility supershift assay, myeloblast, promyelocytic leukemia cell line, PMID 10453008
- CSH1 interacts with CEBPB (physical association; CSH1 dna). chromatin immunoprecipitation assay, placenta, PMID 21737519
- CYP3A4 interacts with CEBPB (physical association; CYP3A4 dna). chromatin immunoprecipitation assay, hepatocyte, liver, PMID 18555208
- Complex of 3 interactors (physical association; IL8 dna). chromatin immunoprecipitation assay, astrocyte, astrocytoma cell line, PMID 27913583
- Complex of 3 interactors (physical association; PTGS2 dna). chromatin immunoprecipitation assay, epithelial cell, carcinoma cell line, PMID 18820298
- Complex of 3 interactors (physical interaction; IL18BP dna). electrophoretic mobility supershift assay, liver cancer cell, PMID 12482935
- Complex of 5 interactors (physical association; IL8 dna). electrophoretic mobility supershift assay, epithelial cell, cervical cancer cell line, PMID 8413306
- DUSP1 interacts with CEBPB (physical association; DUSP1 dna). chromatin immunoprecipitation assay, epithelial cell of lung, lung adenocarcinoma cell line, PMID 18682532
- ELANE interacts with CEBPB (physical association; ELANE dna). chromatin immunoprecipitation assay, monocyte, histiocytic lymphoma cell, PMID 18647749
- FCER2 interacts with CEBPB (physical association; FCER2 dna). chromatin immunoprecipitation assay, B cell, Burkitt lymphoma cell line, PMID 19487031
- GABPA physically interacts with CEBPB (physical interaction). pull down, PMID 15928042
- HES1 interacts with CEBPB (physical association; HES1 dna). chromatin immunoprecipitation assay, B cell, Burkitt lymphoma cell line, PMID 19487031
- HOMER3 interacts with CEBPB (physical association). coimmunoprecipitation, T cell, T-lymphocyte cell line, PMID 14645007
- IGFBP1 interacts with CEBPB (physical association; IGFBP1 dna). chromatin immunoprecipitation assay, hepatocyte, hepatoma cell line, PMID 22745191
- IGFBP3 interacts with CEBPB (physical association; IGFBP3 dna). chromatin immunoprecipitation assay, hepatocyte, hepatoma cell line, PMID 22745191
- IL12B interacts with CEBPB (transcriptional regulation; IL12B dna). chromatin immunoprecipitation assay, macrophage, PMID 24012417
- IL18BP interacts with CEBPB (physical association). unspecified method, PMID 12482935; electrophoretic mobility supershift assay, hepatocyte, hepatoma cell line, PMID 12482935
- IL18BP physically interacts with CEBPB (physical interaction; IL18BP dna). electrophoretic mobility supershift assay, liver cancer cell, PMID 12482935
- IL1B interacts with CEBPB (physical association; IL1B dna). chromatin immunoprecipitation assays, monocyte, peripheral blood, PMID 17386941; unspecified method, PMID 7935442; unspecified method, PMID 9376596; unspecified method, PMID 15561713
- IL1B physically interacts with CEBPB (physical interaction). chromatin immunoprecipitation assays, monocyte, monocytic leukemia cell, PMID 16439360; chromatin immunoprecipitation assays, erythroblast, erythroleukemia cell line, PMID 17283046
- IL4 interacts with CEBPB (physical association; IL4 dna). chromatin immunoprecipitation assays, T cell, T-lymphocyte cell line, PMID 19915002
- IL6 interacts with CEBPB (physical association; IL6 dna). unspecified method, PMID 8234276; unspecified method, PMID 8134378; unspecified method, PMID 7530764; chromatin immunoprecipitation assay, epithelial cell, embryonic kidney cell line, PMID 12706815
- IL6 interacts with CEBPB (transcriptional regulation; IL6 dna). chromatin immunoprecipitation assay, macrophage, PMID 24012417
- IL8 interacts with CEBPB (physical association). chromatin immunoprecipitation assays, epithelial cell, eye, PMID 19064995; electrophoretic mobility supershift assay, epithelial cell, eye, PMID 19064995; unspecified method, PMID 8413306; chromatin immunoprecipitation assay, keratinocyte, keratinocyte cell line, PMID 27856305
- IL8 interacts with CEBPB (physical association; IL8 dna). chromatin immunoprecipitation assays, epithelial cell, eye, PMID 19064995; electrophoretic mobility supershift assay, epithelial cell, eye, PMID 19064995; unspecified method, PMID 8413306; chromatin immunoprecipitation assay, keratinocyte, keratinocyte cell line, PMID 27856305
- IL8 interacts with CEBPB (transcriptional regulation; IL8 dna). chromatin immunoprecipitation assay, neutrophil, PMID 24038085
- INHBE interacts with CEBPB (physical association; INHBE dna). chromatin immunoprecipitation assay, hepatocyte, hepatoma cell line, PMID 19703474
- IRF1 interacts with CEBPB (physical association). anti tag coimmunoprecipitation, hepatocyte, hepatoma cell line, PMID 12482935
- IRF1 physically interacts with CEBPB (physical interaction). coimmunoprecipitation, liver cancer cell, PMID 12482935
- IRF4 interacts with CEBPB (physical association; IRF4 dna). chromatin immunoprecipitation assays, lymphocyte, myeloma cell line, PMID 19717648
- ITGAX interacts with CEBPB (physical association). electrophoretic mobility supershift assay, monocyte, histiocytic lymphoma cell, PMID 9360988
- LY96 interacts with CEBPB (transcriptional regulation; LY96 dna). chromatin immunoprecipitation assays, liver cancer cell, PMID 19632992
- MEFV physically interacts with CEBPB (physical interaction; MEFV dna). electrophoretic mobility supershift assay, epithelial cell, cervical cancer cell line, PMID 14514692
- MMP1 interacts with CEBPB (physical association; MMP1 dna). electrophoretic mobility supershift assay, epithelial cell of lung, lung adenocarcinoma cell line, PMID 19723873
- MMP13 interacts with CEBPB (physical association; MMP13 dna). chromatin immunoprecipitation assays, chondrocyte, PMID 19248099
- MXD1 interacts with CEBPB (physical association; MXD1 dna). chromatin immunoprecipitation assay, monocyte, histiocytic lymphoma cell, PMID 18203738
- NFKB1 interacts with CEBPB (physical association). coimmunoprecipitation, small cell lung cancer cell line, PMID 19903813
- PRG2 interacts with CEBPB (physical association; PRG2 dna). electrophoretic mobility supershift assay, eosinophil, acute myeloid leukemia cell line, PMID 12202480
- REL physically interacts with CEBPB (physical interaction). coimmunoprecipitation, PMID 17335903
- SLC19A1 interacts with CEBPB (transcriptional regulation; SLC19A1 dna). chromatin immunoprecipitation assay, hepatocyte, hepatoma cell line, PMID 15652157
- SUMO1 interacts with CEBPB (physical association). coimmunoprecipitation, epithelial cell, carcinoma cell line, PMID 18820298; affinity chromatography technology, PMID 20194620; pull down, PMID 20802522
- TLR8 interacts with CEBPB (physical association; TLR8 dna). chromatin immunoprecipitation assay, monocyte, peripheral blood, PMID 20829351
- TNF interacts with CEBPB (transcriptional regulation; TNF dna). chromatin immunoprecipitation assay, macrophage, PMID 24012417